Pathway figure: FAK and paxillin, two potential targets in pancreatic cancer
Paper: FAK and paxillin, two potential targets in pancreatic cancer. Rajani Kanteti, et al. Oncotarget. 2016 May 24;7(21):31586-31601. PMC5058780, F2
Candidate Homo sapiens genes, from OCR of the figure and alias matching: SRC, RHO, GRB2

Caption: In cancers, highly active receptor tyrosine kinases such as MET and EGFR phosphorylate Src that then interacts with FAK Y397 through SH2 domain. Juxtaposed Src phosphorylates FAK at Y576 and Y577 and possibly other sites, resulting in a highly active FAK both in terms of the kinase activity and as an adapter protein. In addition, it is also connected to RAS through GRB2 and SOS that feeds into MAPK pathway. The CT FAT domain interacts with paxillin that binds to the relatively short cytoplasmic tails of integrins. Although the FERM domain is capable of interacting with integrins and RTKs, the more favored interaction appears to be through paxillin anchored to focal adhesions.
